Reaction: arachidonate: oxygen 12-oxidoreductase
KEGG reaction R07038

[Equation]
Arachidonate + Oxygen <=> 12(R)-HPETE

[Compounds]
  Oxygen (C00007, O2)
  Arachidonate (C00219, C20H32O2)
  12(R)-HPETE (C14812, C20H32O4)

[Substrate-product pairs]
  Arachidonate / 12(R)-HPETE (RC00561)

[Pathways]
  Arachidonic acid metabolism (map00590)
  Metabolic pathways (map01100)

[Enzymes]
  (EC 1.13.11.-)

[Orthologs]
  arachidonate 12-lipoxygenase (R-type) (ALOX12B, K08021): human ALOX12B
